Reaction: L,L-homocystine (MNXM734834) [side 1] = L,L-homocystine (MNXM734834) [side 2]
Mass and charge balanced. Transport between compartments.
Compounds:
- L,L-homocystine (MNXM734834; chebi:140613), C8H16N2O4S2, charge 0, SMILES [NH3+][C@@H](CCSSCC[C@H]([NH3+])C(=O)[O-])C(=O)[O-]

The same reaction in each source database:
- BiGG: L-Homocystine [model boundary] = L-Homocystine [extracellular]
- BiGG: L-Homocystine [extracellular] = L-Homocystine [cytosol]
- VMH: L-Homocystine [cytosol] => L-Homocystine [extracellular]

Names: Exchange of Homocystine; Transport of Homocystine

Source identifiers: BiGG EX_Lhcystin_e, BiGG LHCYSTINt, VMH LHCYSTINt
MetaNetX MNXR156590
